MNXR159671: Monogalactosyldiacylglycerol synthase(18:1(9Z)/16:3(6Z,9Z,12Z))

Reaction: 1,2-Diacyl-sn-glycerol(18:1(9Z)/16:3(6Z,9Z,12Z)) + UDP-alpha-D-galactose = 1,2-Diacyl-3-O-galactosyl-sn-glycerol(18:1(9Z)/16:3(6Z,9Z,12Z)) + UDP
Not balanced or not checked.

The same reaction in each source database:
- BiGG MGDGS_OLE_HDTE_h (Monogalactosyldiacylglycerol synthase(18:1(9Z)/16:3(6Z,9Z,12Z))): H+ + UDP C9H11N2O12P2 + 1,2-Diacyl-3-O-galactosyl-sn-glycerol(18:1(9Z)/16:3(6Z,9Z,12Z)) = UDPgalactose + 1,2-Diacyl-sn-glycerol(18:1(9Z)/16:3(6Z,9Z,12Z))
